Model for hepatic glimepiride metabolism. (SBML model, repository matthiaskoenig/sbmlutils)

Model for hepatic glimepiride metabolism. Glimepiride is completely biotransformed by hepatic oxidative metabolism. The CYP2C9 enzyme transforms glimepiride to the cyclohexylhydroxymethyl derivative (M1), which is further metabolized to form the carboxy derivative (M2) by cytosolic enzymes. [FDA label]
The content of this model has been carefully created in a manual research effort. This file has been created by Matthias König using sbmlutils. For questions contact [e-mail removed]. Copyright © 2025 Matthias König.
This work is licensed under a Creative Commons Attribution 4.0 International License.
Redistribution and use of any part of this model, with or without modification, are permitted provided that the following conditions are met:
Redistributions of this SBML file must retain the above copyright notice, this list of conditions and the following disclaimer.
Redistributions in a different form must reproduce the above copyright notice, this list of conditions and the following disclaimer in the documentation and/or other materials provided with the distribution.

Compartments: plasma (size 1.5) NCIT:C13356, BTO:0000131; liver (size 1.5) FMA:7197, BTO:0000759

Species
- glimepiride (plasma): symbol gli_ext; in plasma; initial 0; CHEBI:5383; NCIT:C29073; PubChem 3476
- glimepiride (liver): symbol gli; in liver; initial 0; CHEBI:5383; NCIT:C29073; PubChem 3476
- M1 (plasma): symbol m1_ext; in plasma; initial 0; CHEBI:180533; PubChem 130939
- M1 (liver): symbol m1; in liver; initial 0; CHEBI:180533; PubChem 130939
- M2 (plasma): symbol m2_ext; in plasma; initial 0; PubChem 10075365
- M2 (liver): symbol m2; in liver; initial 0; PubChem 10075365

Reactions
1. glimepiride import: glimepiride (plasma) <=> glimepiride (liver)
   rate = GLIIM_k * Vli * (gli_ext - gli)
2. glimepiride -> M1 (CYP2C9) (biochemical reaction): glimepiride (liver) => M1 (liver)
   rate = f_cyp2c9 * GLI2M1_Vmax * Vli * gli / (gli + GLI2M1_Km_gli)
3. M1 export: M1 (liver) <=> M1 (plasma)
   rate = M1EX_k * Vli * (m1 - m1_ext)
4. M1 -> M2 (biochemical reaction): M1 (liver) => M2 (liver)
   rate = M12M2_k * Vli * m1
5. M2 export: M2 (liver) <=> M2 (plasma)
   rate = M2EX_k * Vli * (m2 - m2_ext)

Parameters
GLIIM_k (rate glimepiride import) = 100 1/min; GLI2M1_Vmax (rate glimepiride conversion) = 5.36204e-05 mmole/min/l; GLI2M1_Km_gli (Km gli) = 0.00225 mmole/liter; f_cyp2c9 (scaling factor CYP2C9 activity) = 1; M1EX_k (rate M1 export) = 0.0777435 1/min; M12M2_k (rate m1 -> m2 conversion) = 0.014852 1/min; M2EX_k (rate M2 export) = 99.9982 1/min